Category: extracellular
Organism: Homo sapiens
Source: OmniPath, locational category of intercellular communication

Members (3576):
1. , 2, A1BG, A2M, A2ML1, AANAT, ABCA1, ABCA6, ABCA7, ABCA8, ABCB6, ABCC1, ABCC11, ABCC12, ABCC2, ABCC5, ABCC6, ABCG1, ABCG2, ABCG4, ABCG5, ABO, ACAA1, ACAN, ACE, ACE2, ACHE, ACKR1, ACKR2, ACKR3, ACKR4, ACLY, ACP3, ACP6, ACSL1, ACTA1, ACTA2, ACTB, ACTBL2, ACTC1, ACTG1, ACTG2, ACTN1, ACTN2, ACTN4, ACVR1, ACVR1B, ACVR1C, ACVR2A, ACVR2B
2. ACVRL1, ADA, ADA2, ADAM10, ADAM15, ADAM17, ADAM20, ADAM21, ADAM22, ADAM23, ADAM29, ADAM30, ADAM8, ADAM9, ADAMDEC1, ADAMTS1, ADAMTS10, ADAMTS12, ADAMTS13, ADAMTS14, ADAMTS15, ADAMTS16, ADAMTS17, ADAMTS18, ADAMTS19, ADAMTS2, ADAMTS20, ADAMTS3, ADAMTS4, ADAMTS5, ADAMTS6, ADAMTS7, ADAMTS8, ADAMTS9, ADAMTSL1, ADAMTSL3, ADAMTSL5, ADCY5, ADCYAP1, ADCYAP1R1, ADGRA1, ADGRA2, ADGRA3, ADGRB1, ADGRB2, ADGRB3, ADGRD1, ADGRD2, ADGRE1, ADGRE2
3. ADGRE3, ADGRE4P, ADGRE5, ADGRF1, ADGRF2P, ADGRF3, ADGRF4, ADGRF5, ADGRG1, ADGRG2, ADGRG3, ADGRG4, ADGRG5, ADGRG6, ADGRG7, ADGRL1, ADGRL2, ADGRL3, ADGRL4, ADGRV1, ADIPOQ, ADIPOR1, ADIPOR2, ADM, ADM2, ADO, ADORA1, ADORA2A, ADORA2B, ADORA3, ADPGK, ADRA1A, ADRA1B, ADRA1D, ADRA2A, ADRA2B, ADRA2C, ADRB1, ADRB2, ADRB3, AEBP1, AFDN, AFM, AFP, AGA, AGER, AGL, AGR2, AGR3, AGRN
4. AGRP, AGT, AGTR1, AGTR2, AHSG, AIMP1, AKR1A1, AKR1B1, ALAD, ALB, ALCAM, ALDH1A2, ALDH3A1, ALDOA, ALDOC, ALK, ALKAL2, ALOX5, ALPG, ALPI, ALPL, AMBN, AMBP, AMELX, AMELY, AMFR, AMH, AMHR2, AMIGO1, AMOT, AMY1A, AMY1B, AMY1C, AMY2A, AMY2B, ANG, ANGPT1, ANGPT2, ANGPT4, ANGPTL1, ANGPTL2, ANGPTL3, ANGPTL4, ANGPTL6, ANGPTL8, ANOS1, ANPEP, ANTXR1, ANTXR2, ANXA1
5. ANXA13, ANXA2, ANXA5, AOAH, AOC1, AOC3, APAF1, APCS, APLN, APLNR, APLP1, APLP2, APOA1, APOA2, APOA4, APOA5, APOB, APOC1, APOC2, APOC3, APOC4, APOD, APOE, APOH, APOL1, APOL2, APOL3, APOL4, APOM, APP, APRT, AQP1, AQP10, AQP2, AQP4, AQP5, AR, AREG, ARF1, ARG1, ARHGAP45, ARMH4, ARSA, ARSB, ARSK, ART5, ARTN, ASAH1, ASAH2, ASGR1
6. ASGR2, ASIC1, ASIP, ASMT, ASPN, ASTN1, ASTN2, ATG9A, ATP1A4, ATP1B1, ATP1B2, ATP1B4, ATP2A1, ATP4A, ATP5F1A, ATP5F1B, ATP5ME, ATP5PF, ATP6AP2, ATRN, AVP, AVPR1A, AVPR1B, AVPR2, AXL, AZGP1, AZU1, B2M, B3GAT1, B4GALNT3, B4GALT1, BACE1, BACE2, BAG6, BAMBI, BCAM, BCAN, BCHE, BDKRB1, BDKRB2, BDNF, BEST2, BEX3, BGLAP, BGN, BIN2, BMP1, BMP10, BMP15, BMP2
7. BMP3, BMP4, BMP5, BMP6, BMP7, BMP8A, BMP8B, BMPER, BMPR1A, BMPR1B, BMPR2, BOC, BPIFA1, BPIFB2, BPIFB3, BRICD5, BRIX1, BRPF3, BRS3, BSG, BST1, BST2, BTC, BTD, BTLA, BTN1A1, BTN2A1, BTN2A2, BTN2A3P, BTN3A1, BTN3A2, BTN3A3, BTNL10P, BTNL2, BTNL3, BTNL8, BTNL9, BUD31, C14orf93, C17orf99, C1QA, C1QB, C1QBP, C1QC, C1QL1, C1QL4, C1QTNF1, C1QTNF3, C1QTNF4, C1QTNF5
8. C1QTNF7, C1QTNF9, C1QTNF9B, C1R, C1RL, C1S, C2, C3, C3AR1, C4A, C4B, C4BPA, C4BPB, C5, C5AR1, C5AR2, C6, C7, C8A, C8B, C8G, C9, CA11, CA12, CA2, CA3, CA4, CA6, CAB39, CABP1, CACNG2, CADM1, CADM3, CADM4, CALCA, CALCB, CALCR, CALCRL, CALHM2, CALHM5, CALM1, CALR, CALU, CAMP, CANT1, CAP1, CAPN1, CAPN2, CAPZA1, CARTPT
9. CASK, CASP4, CASP7, CASR, CAT, CAV1, CBLIF, CBLN1, CCBE1, CCDC80, CCK, CCKAR, CCKBR, CCL1, CCL11, CCL13, CCL14, CCL16, CCL17, CCL18, CCL19, CCL2, CCL20, CCL21, CCL23, CCL24, CCL25, CCL26, CCL27, CCL3, CCL3L1, CCL4, CCL5, CCL7, CCL8, CCN1, CCN2, CCN4, CCN5, CCNB2, CCNDBP1, CCR1, CCR10, CCR2, CCR3, CCR4, CCR5, CCR6, CCR7, CCR8
10. CCR9, CCRL2, CD14, CD151, CD160, CD163, CD163L1, CD180, CD19, CD1A, CD1B, CD1C, CD1D, CD1E, CD2, CD200R1, CD200R1L, CD207, CD209, CD22, CD226, CD24, CD244, CD248, CD27, CD274, CD276, CD28, CD300A, CD300LB, CD302, CD33, CD34, CD36, CD37, CD38, CD3D, CD3E, CD3G, CD4, CD40, CD40LG, CD44, CD46, CD47, CD48, CD5, CD52, CD53, CD55
11. CD58, CD59, CD5L, CD63, CD69, CD7, CD70, CD74, CD79A, CD79B, CD80, CD81, CD82, CD83, CD84, CD86, CD8A, CD8B, CD9, CD93, CD96, CD99, CDA, CDC42, CDC42EP1, CDCP1, CDH1, CDH10, CDH11, CDH12, CDH13, CDH17, CDH23, CDH24, CDH3, CDH5, CDH8, CDHR2, CDNF, CDON, CDSN, CEACAM1, CEACAM21, CEACAM3, CEACAM5, CEACAM6, CEACAM7, CEACAM8, CEL, CELA2B
12. CELA3A, CELA3B, CELSR1, CELSR2, CELSR3, CEP164, CER1, CERT1, CES1, CETP, CFB, CFC1, CFD, CFH, CFHR1, CFHR2, CFHR3, CFHR5, CFI, CFL1, CFL2, CFP, CFTR, CGA, CGB1, CGB2, CGB7, CGB8, CHAD, CHADL, CHAT, CHEK1, CHGA, CHI3L1, CHI3L2, CHIA, CHID1, CHIT1, CHPT1, CHRDL2, CHRM1, CHRM2, CHRM3, CHRM4, CHRM5, CHRNA1, CHRNA10, CHRNA2, CHRNA3, CHRNA4
13. CHRNA5, CHRNA6, CHRNA7, CHRNA9, CHRNB1, CHRNB2, CHRNB3, CHRNB4, CHRND, CHRNE, CHRNG, CHSY1, CILP, CIRBP, CKB, CKLF, CKM, CLC, CLCA1, CLCA4, CLCF1, CLCN3, CLDN2, CLEC10A, CLEC11A, CLEC12A, CLEC12B, CLEC14A, CLEC17A, CLEC18C, CLEC1B, CLEC2B, CLEC2D, CLEC3B, CLEC4A, CLEC4C, CLEC4D, CLEC4E, CLEC4F, CLEC4G, CLEC4M, CLEC5A, CLEC6A, CLEC9A, CLIC1, CLIC3, CLPSL1, CLPTM1, CLSTN1, CLU
14. CLUL1, CMA1, CMKLR1, CMTM2, CNDP1, CNMD, CNN2, CNNM2, CNNM3, CNNM4, CNOT1, CNP, CNPY4, CNR1, CNR2, CNTF, CNTFR, CNTN1, CNTN2, CNTNAP1, CNTNAP4, CNTNAP5, COCH, COL10A1, COL11A1, COL11A2, COL12A1, COL13A1, COL14A1, COL15A1, COL16A1, COL17A1, COL18A1, COL19A1, COL1A1, COL1A2, COL20A1, COL21A1, COL22A1, COL23A1, COL24A1, COL25A1, COL26A1, COL27A1, COL28A1, COL2A1, COL3A1, COL4A1, COL4A2, COL4A3
15. COL4A4, COL4A5, COL4A6, COL5A1, COL5A2, COL5A3, COL6A1, COL6A2, COL6A3, COL7A1, COL8A1, COL8A2, COL9A1, COL9A2, COL9A3, COLEC10, COLEC11, COLEC12, COLQ, COMMD1, COMMD9, COMP, CORT, COTL1, CP, CPA1, CPA2, CPA3, CPA4, CPA6, CPB1, CPB2, CPD, CPE, CPM, CPN1, CPN2, CPVL, CPZ, CR1, CR1L, CR2, CRB2, CREG1, CRELD1, CRELD2, CRH, CRHBP, CRHR1, CRHR2
16. CRIPTO, CRISP1, CRISPLD1, CRLF1, CRLF2, CRP, CRTAC1, CRTAM, CRTAP, CRYAB, CRYM, CSE1L, CSF1, CSF1R, CSF2, CSF2RA, CSF2RB, CSF3, CSF3R, CSH1, CSH2, CSHL1, CSN1S1, CSN2, CSN3, CSNK2B, CSPG5, CST1, CST11, CST2, CST3, CST4, CST5, CST6, CST7, CST8, CST9L, CSTA, CSTB, CSTL1, CTF1, CTLA4, CTRB1, CTRB2, CTRL, CTSA, CTSB, CTSC, CTSD, CTSF
17. CTSG, CTSH, CTSK, CTSL, CTSO, CTSS, CTSV, CTSZ, CX3CL1, CX3CR1, CXADR, CXCL1, CXCL10, CXCL11, CXCL12, CXCL13, CXCL16, CXCL2, CXCL3, CXCL5, CXCL6, CXCL8, CXCL9, CXCR1, CXCR2, CXCR3, CXCR4, CXCR5, CXCR6, CYB5D2, CYB5R3, CYP11A1, CYSLTR1, CYSLTR2, CYTL1, DAG1, DAGLA, DAGLB, DAO, DAW1, DBH, DBI, DCC, DCD, DCHS1, DCN, DDB1, DDR1, DDR2, DDT
18. DDX3X, DEAF1, DEFA1B, DEFA3, DEFA4, DEFA5, DEFA6, DEFB1, DEFB103B, DEFB104A, DEFB105A, DEFB106B, DEFB109B, DEFB118, DEFB121, DEFB123, DEFB125, DEFB126, DEFB127, DEFB4A, DGCR2, DHH, DHRS11, DISP1, DKK1, DKK2, DKK3, DKK4, DLG1, DLG3, DLK1, DLL1, DLL4, DMBT1, DMKN, DMP1, DNAAF2, DNAH17, DNAH5, DNAI2, DNAJC3, DNASE1, DNASE1L1, DNASE1L2, DNASE1L3, DNMBP, DPCD, DPEP1, DPEP2, DPEP3
19. DPP10, DPP4, DPP6, DPP7, DPT, DPYSL3, DRAXIN, DRD1, DRD2, DRD3, DRD4, DRD5, DSC1, DSC2, DSC3, DSG1, DSG2, DSP, DSPP, DST, DTNA, DUSP18, DYNC1H1, DYSF, EBI3, EBP, ECE1, ECM1, ECM2, EDA, EDA2R, EDAR, EDDM3A, EDDM3B, EDIL3, EDN1, EDN3, EDNRA, EDNRB, EEF2, EFEMP1, EFEMP2, EFNA1, EFNA2, EFNA5, EFNB1, EFNB2, EFNB3, EGF, EGFL6
20. EGFL7, EGFL8, EGFLAM, EGFR, EHD4, EIF2A, ELANE, ELAPOR2, ELFN1, ELFN2, ELN, ELOA, ELSPBP1, EMID1, EMILIN1, EMILIN2, ENAM, ENDOU, ENG, ENO1, ENO2, ENO3, ENOX1, ENOX2, ENPEP, ENPP1, ENPP2, ENPP3, ENPP5, ENTPD1, ENTPD5, ENTPD6, EPCAM, EPDR1, EPGN, EPHA1, EPHA10, EPHA2, EPHA3, EPHA4, EPHA5, EPHA6, EPHA7, EPHA8, EPHB1, EPHB2, EPHB3, EPHB4, EPHB6, EPO
21. EPOR, EPPIN, EPX, ERAP1, ERBB2, ERBB3, ERBB4, ERBIN, EREG, ERMAP, ERO1A, ERP44, ERVFRD-1, ERVK-24, ERVK-6, ERVK-9, ERVMER34-1, ERVW-1, ESM1, EXT2, EZR, F10, F11, F11R, F12, F13A1, F13B, F2, F2R, F2RL1, F2RL2, F2RL3, F3, F5, F7, F8, F9, FABP3, FABP5, FAH, FAM171A1, FAM171A2, FAM171B, FAM20A, FAM20B, FAM20C, FAM3A, FAM3B, FAM3C, FAM3D
22. FAP, FAS, FASLG, FAT4, FBLN1, FBLN2, FBLN5, FBN1, FBN3, FBRS, FBXO45, FCAR, FCER1A, FCER1G, FCER2, FCGBP, FCGR1A, FCGR1BP, FCGR2A, FCGR2B, FCGR2C, FCGR3A, FCGR3B, FCGRT, FCMR, FCN1, FCN2, FCN3, FCRL2, FCRL3, FCRL4, FCRL5, FCRL6, FCRLA, FCRLB, FDCSP, FER, FERMT3, FETUB, FFAR1, FFAR2, FFAR3, FFAR4, FGA, FGB, FGD1, FGF1, FGF10, FGF13, FGF16
23. FGF17, FGF18, FGF19, FGF2, FGF20, FGF22, FGF23, FGF3, FGF4, FGF5, FGF6, FGF7, FGF8, FGF9, FGFBP1, FGFBP2, FGFR1, FGFR2, FGFR3, FGFR4, FGFRL1, FGG, FGL1, FGL2, FGR, FIBCD1, FIP1L1, FKBP4, FKRP, FKTN, FLG, FLNA, FLOT1, FLRT1, FLRT3, FLT1, FLT3, FLT3LG, FLT4, FMOD, FN1, FNDC5, FOLH1, FOLR1, FOLR2, FOLR3, FPR1, FPR2, FPR3, FRAS1
24. FREM1, FREM2, FSHB, FSHR, FST, FSTL1, FSTL3, FTH1, FTL, FUCA1, FUCA2, FURIN, FUT3, FZD1, FZD10, FZD2, FZD3, FZD4, FZD5, FZD6, FZD7, FZD8, FZD9, GABBR1, GABBR2, GABRA1, GABRA2, GABRA3, GABRA4, GABRA5, GABRA6, GABRB1, GABRB2, GABRB3, GABRD, GABRE, GABRG1, GABRG2, GABRG3, GABRP, GABRQ, GABRR1, GAD1, GAL, GALNS, GALNT2, GALR1, GALR2, GALR3, GARS1
25. GAS1, GAS6, GASK1A, GAST, GBP1, GC, GCA, GCG, GCGR, GDF10, GDF11, GDF15, GDF2, GDF3, GDF5, GDF6, GDF9, GDNF, GFER, GFOD1, GFOD2, GFRA1, GFRA2, GFRA3, GFRA4, GFRAL, GGH, GGT1, GGT2P, GH1, GH2, GHR, GHRH, GHRHR, GHRL, GHSR, GIP, GIPR, GJA1, GJB1, GJB2, GJB3, GJB5, GJC3, GJD2, GKN1, GLA, GLB1, GLG1, GLIPR1
26. GLP1R, GLP2R, GLRA1, GLRA2, GLRA3, GLRB, GM2A, GMFG, GNAS, GNB2, GNLY, GNPTG, GNRH1, GNRH2, GNRHR2, GOLGA4, GOLM1, GP1BA, GP1BB, GP2, GP6, GPBAR1, GPC1, GPC2, GPC3, GPC4, GPC5, GPC6, GPER1, GPHA2, GPHB5, GPI, GPIHBP1, GPLD1, GPR101, GPR107, GPR108, GPR119, GPR132, GPR135, GPR137B, GPR137C, GPR139, GPR141, GPR142, GPR143, GPR146, GPR148, GPR150, GPR151
27. GPR152, GPR155, GPR156, GPR158, GPR160, GPR161, GPR171, GPR173, GPR174, GPR176, GPR179, GPR18, GPR182, GPR183, GPR19, GPR20, GPR21, GPR22, GPR25, GPR26, GPR27, GPR31, GPR32, GPR34, GPR35, GPR37L1, GPR39, GPR42, GPR45, GPR50, GPR52, GPR55, GPR61, GPR63, GPR65, GPR68, GPR75, GPR78, GPR82, GPR83, GPR84, GPR85, GPR87, GPR88, GPR89A, GPRC5A, GPRC5B, GPRC5C, GPRC5D, GPRC6A
28. GPX3, GPX5, GPX7, GREM1, GREM2, GRIA1, GRIA2, GRIA3, GRIA4, GRID1, GRIK1, GRIK2, GRIK3, GRIK4, GRIK5, GRIN1, GRIN2A, GRIN2B, GRIN2C, GRIN2D, GRIN3A, GRIN3B, GRM1, GRM2, GRM3, GRM4, GRM5, GRM6, GRM7, GRM8, GRN, GRP, GRPR, GSDMD, GSN, GSR, GSTP1, GUCA1A, GUCA2A, GUCA2B, GUCY2C, GUCY2D, GUCY2F, GUSB, GYG1, GYPA, GZMA, GZMB, H2BC11, H3C11
29. H4C4, HABP2, HAMP, HAPLN1, HAPLN2, HAPLN3, HAS1, HAS2, HAVCR2, HBA2, HBB, HBEGF, HCAR1, HCAR2, HCAR3, HCFC1, HCRT, HCRTR1, HCRTR2, HDC, HDGF, HDGFL3, HEBP2, HEG1, HEPACAM, HEPACAM2, HEXB, HEXIM1, HFE, HGF, HGFAC, HHIP, HHLA2, HJV, HK3, HLA-A, HLA-B, HLA-C, HLA-DMA, HLA-DMB, HLA-DOA, HLA-DOB, HLA-DPA1, HLA-DPB1, HLA-DQA1, HLA-DQA2, HLA-DQB1, HLA-DRA, HLA-DRB1, HLA-DRB3
30. HLA-DRB4, HLA-DRB5, HLA-E, HLA-F, HLA-G, HLA-H, HMGB1, HMGB2, HMGCL, HMGCR, HMMR, HMOX1, HNRNPA2B1, HNRNPC, HOMER2, HP, HPGDS, HPR, HPSE, HPX, HRAS, HRC, HRH1, HRH2, HRH3, HRH4, HRNR, HS3ST1, HS3ST4, HSD17B12, HSP90AA1, HSP90AB1, HSP90B1, HSPA1A, HSPA1B, HSPA4, HSPA6, HSPA8, HSPB1, HSPB6, HSPBP1, HSPD1, HSPG2, HSPH1, HTN1, HTN3, HTR1A, HTR1B, HTR1D, HTR1E
31. HTR1F, HTR2A, HTR2B, HTR2C, HTR3A, HTR3B, HTR3C, HTR3D, HTR3E, HTR4, HTR5A, HTR6, HTR7, HTRA1, HTRA3, HUWE1, HYAL1, HYAL2, HYOU1, IAPP, IBSP, ICAM1, ICAM3, ICAM4, ICAM5, ICOS, ICOSLG, IDE, IDH1, IDH3A, IDUA, IFI35, IFNA10, IFNA13, IFNA14, IFNA16, IFNA17, IFNA2, IFNA21, IFNA4, IFNA5, IFNA6, IFNA7, IFNA8, IFNAR1, IFNAR2, IFNB1, IFNE, IFNG, IFNGR1
32. IFNGR2, IFNL1, IFNL2, IFNL3, IFNLR1, IFT25, IGF1, IGF1R, IGF2, IGF2R, IGFALS, IGFBP1, IGFBP2, IGFBP3, IGFBP4, IGFBP5, IGFBP7, IGFBPL1, IGFL3, IGHA1, IGHA2, IGHD, IGHD1-1, IGHE, IGHG1, IGHG2, IGHG3, IGHG4, IGHJ1, IGHM, IGHV1-18, IGHV1-2, IGHV1-24, IGHV1-3, IGHV1-38-4, IGHV1-45, IGHV1-46, IGHV1-58, IGHV1-69, IGHV1-69-2, IGHV1-69D, IGHV1-8, IGHV2-26, IGHV2-5, IGHV2-70, IGHV2-70D, IGHV3-11, IGHV3-13, IGHV3-15, IGHV3-16
33. IGHV3-20, IGHV3-21, IGHV3-23, IGHV3-30, IGHV3-30-3, IGHV3-30-5, IGHV3-33, IGHV3-35, IGHV3-38, IGHV3-38-3, IGHV3-43, IGHV3-43D, IGHV3-48, IGHV3-49, IGHV3-53, IGHV3-64, IGHV3-64D, IGHV3-66, IGHV3-7, IGHV3-72, IGHV3-73, IGHV3-74, IGHV3-9, IGHV4-28, IGHV4-30-2, IGHV4-30-4, IGHV4-31, IGHV4-34, IGHV4-38-2, IGHV4-39, IGHV4-4, IGHV4-59, IGHV4-61, IGHV5-10-1, IGHV5-51, IGHV6-1, IGHV7-4-1, IGHV7-81, IGHV8-51-1, IGKC, IGKJ1, IGKV1-12, IGKV1-13, IGKV1-16, IGKV1-17, IGKV1-27, IGKV1-33, IGKV1-37, IGKV1-39, IGKV1-5
34. IGKV1-6, IGKV1-8, IGKV1-9, IGKV1D-12, IGKV1D-13, IGKV1D-16, IGKV1D-17, IGKV1D-33, IGKV1D-37, IGKV1D-39, IGKV1D-42, IGKV1D-43, IGKV1D-8, IGKV2-24, IGKV2-28, IGKV2-29, IGKV2-30, IGKV2-40, IGKV2D-24, IGKV2D-26, IGKV2D-28, IGKV2D-29, IGKV2D-30, IGKV2D-40, IGKV3-11, IGKV3-15, IGKV3-20, IGKV3-7, IGKV3D-11, IGKV3D-15, IGKV3D-20, IGKV3D-7, IGKV4-1, IGKV5-2, IGKV6-21, IGKV6D-21, IGKV6D-41, IGLC1, IGLC2, IGLC3, IGLC6, IGLC7, IGLJ1, IGLL1, IGLL5, IGLON5, IGLV1-36, IGLV1-40, IGLV1-44, IGLV1-47
35. IGLV1-50, IGLV1-51, IGLV10-54, IGLV11-55, IGLV2-11, IGLV2-14, IGLV2-18, IGLV2-23, IGLV2-33, IGLV2-8, IGLV3-1, IGLV3-10, IGLV3-12, IGLV3-16, IGLV3-19, IGLV3-21, IGLV3-22, IGLV3-25, IGLV3-27, IGLV3-32, IGLV3-9, IGLV4-3, IGLV4-60, IGLV4-69, IGLV5-37, IGLV5-39, IGLV5-45, IGLV5-48, IGLV5-52, IGLV6-57, IGLV7-43, IGLV7-46, IGLV8-61, IGLV9-49, IGSF1, IGSF21, IHH, IL10, IL10RA, IL10RB, IL11, IL11RA, IL12A, IL12B, IL12RB1, IL12RB2, IL13, IL13RA1, IL13RA2, IL15
36. IL15RA, IL16, IL17A, IL17B, IL17C, IL17D, IL17F, IL17RA, IL17RB, IL17RC, IL17RE, IL18, IL18BP, IL18R1, IL18RAP, IL19, IL1A, IL1B, IL1R1, IL1R2, IL1RAP, IL1RAPL1, IL1RAPL2, IL1RL1, IL1RL2, IL1RN, IL2, IL20, IL20RA, IL20RB, IL21, IL21R, IL22, IL22RA1, IL22RA2, IL23A, IL23R, IL24, IL25, IL26, IL27, IL27RA, IL2RA, IL2RB, IL2RG, IL3, IL31, IL31RA, IL32, IL33
37. IL34, IL36B, IL36RN, IL37, IL3RA, IL4, IL4R, IL5, IL5RA, IL6, IL6R, IL6ST, IL7, IL7R, IL9, IL9R, ILF2, ILF3, IMPDH1, IMPDH2, IMPG1, IMPG2, INA, INHA, INHBA, INHBB, INHBE, INMT, INS, INSL3, INSL4, INSL5, INSL6, INSR, INSRR, IRAK4, IRF2BPL, ISG15, ISM1, IST1, ITGA1, ITGA10, ITGA11, ITGA2, ITGA2B, ITGA3, ITGA4, ITGA5, ITGA6, ITGA7
38. ITGA8, ITGA9, ITGAD, ITGAE, ITGAL, ITGAM, ITGAV, ITGAX, ITGB1, ITGB1BP1, ITGB2, ITGB3, ITGB4, ITGB5, ITGB6, ITGB7, ITGB8, ITGBL1, ITIH1, ITIH2, ITIH3, ITIH4, ITIH6, ITLN1, ITLN2, ITM2B, IZUMO1, IZUMO1R, JAG1, JAG2, JAM2, JAM3, JCHAIN, JMJD6, JUND, KARS1, KAT2A, KCMF1, KCNE2, KCNIP1, KCNIP2, KCNIP3, KCNIP4, KCNJ10, KCNJ12, KCNJ15, KCNJ3, KCNMB3, KDR, KDSR
39. KERA, KIR2DL1, KIR2DL2, KIR2DL3, KIR2DL4, KIR2DS1, KIR2DS2, KIR2DS3, KIR2DS4, KIR2DS5, KIR3DL1, KIR3DL2, KIR3DL3, KIR3DS1, KISS1, KISS1R, KIT, KITLG, KL, KLB, KLHL17, KLK10, KLK11, KLK12, KLK13, KLK14, KLK15, KLK2, KLK3, KLK4, KLK5, KLK6, KLK7, KLK8, KLKB1, KLRB1, KLRC1, KLRC2, KLRC3, KLRC4, KLRD1, KLRF1, KLRG1, KLRK1, KMO, KMT2E, KNG1, KPNB1, KREMEN1, KREMEN2
40. KRIT1, KRT1, KRT10, KRT18, KRT2, KRT32, KRT8, KRT86, L1CAM, LAG3, LAIR1, LAIR2, LALBA, LAMA1, LAMA2, LAMA3, LAMA4, LAMA5, LAMB1, LAMB2, LAMB3, LAMB4, LAMC1, LAMC2, LAMC3, LAMP1, LAMP2, LAMP3, LANCL1, LAYN, LBP, LCAT, LCN1, LCN2, LCN6, LCN9, LCP1, LDLR, LEAP2, LECT2, LEFTY1, LEFTY2, LEG1, LEP, LEPR, LFNG, LGALS1, LGALS2, LGALS3, LGALS3BP
41. LGALS4, LGALS7B, LGALS8, LGALS9, LGI1, LGMN, LGR4, LGR5, LGR6, LHB, LHCGR, LIF, LIFR, LILRA1, LILRA2, LILRA3, LILRB1, LILRB2, LILRB3, LILRB4, LILRB5, LINGO1, LINGO2, LINGO3, LINGO4, LIPC, LIPF, LIPG, LIPH, LIPN, LLCFC1, LMBR1, LNPEP, LOX, LOXL1, LOXL2, LOXL3, LPA, LPAL2, LPAR2, LPAR3, LPAR4, LPAR5, LPAR6, LPL, LPO, LRFN5, LRG1, LRIG1, LRIG2
42. LRIG3, LRP1, LRP10, LRP11, LRP12, LRP2, LRP3, LRP5, LRP6, LRP8, LRPAP1, LRRC17, LRRC24, LRRC32, LRRC4, LRRC4B, LRRC4C, LRRC52, LRRK2, LRRN2, LRRTM2, LRRTM3, LRRTM4, LSAMP, LTA, LTA4H, LTB, LTB4R, LTB4R2, LTBP1, LTBP2, LTBP3, LTBP4, LTBR, LTF, LTK, LUM, LXN, LY6G5B, LY6G5C, LY6G6C, LY6G6D, LY6H, LY75, LY86, LY9, LY96, LYG2, LYPD1, LYPD3
43. LYPD5, LYZ, LYZL1, LYZL2, LYZL4, MADCAM1, MAGED1, MAN2B1, MAN2B2, MANBA, MANF, MAP2K2, MAP3K5, MAPK1, MAPK14, MAPK7, MAPT, MAS1, MAS1L, MASP1, MASP2, MATN1, MATN2, MATN3, MATN4, MBL2, MC1R, MC2R, MC3R, MC4R, MC5R, MCAM, MCFD2, MCHR1, MCHR2, MCOLN1, MDH1, MDH2, MDK, MECP2, MED8, MEGF11, MEGF6, MEGF9, MELTF, MEP1A, MEP1B, MEPE, MERTK, MET
44. METRN, METRNL, MFAP1, MFAP2, MFAP3, MFAP4, MFAP5, MFGE8, MFNG, MFSD2A, MGAT4A, MGAT5, MGP, MGRN1, MIA, MICA, MICB, MIF, MILR1, MINPP1, MLN, MLNR, MME, MMEL1, MMP1, MMP10, MMP11, MMP12, MMP13, MMP14, MMP15, MMP16, MMP17, MMP19, MMP2, MMP20, MMP23B, MMP26, MMP28, MMP3, MMP7, MMP8, MMP9, MMRN1, MMRN2, MNDA, MOG, MOV10, MPEG1, MPIG6B
45. MPL, MPO, MPZ, MPZL1, MPZL2, MR1, MRC1, MRC2, MRGPRD, MRGPRE, MRGPRF, MRGPRX1, MRGPRX2, MRGPRX3, MRGPRX4, MS4A1, MS4A2, MSH5, MSLN, MSMB, MSN, MST1, MST1R, MSTN, MT3, MTHFD2, MTHFR, MTNR1A, MTNR1B, MUC1, MUC16, MUC17, MUC19, MUC2, MUC4, MUC5AC, MUC5B, MUC7, MUCL1, MUSK, MUSTN1, MVP, MYDGF, MYH11, MYH7, MYL1, MYO15A, MYOC, MYOF, MZB1
46. NAALADL1, NAMPT, NAPRT, NAPSA, NAXE, NBL1, NBN, NCAM1, NCAM2, NCR1, NCR2, NCR3, NCR3LG1, NCSTN, NDP, NEB, NECTIN1, NECTIN2, NECTIN3, NECTIN4, NEGR1, NELL1, NELL2, NEO1, NETO1, NEU1, NEU3, NFKB1, NGF, NGFR, NHERF1, NHLRC2, NHLRC3, NICOL1, NID1, NID2, NINJ1, NIT2, NLGN1, NLGN2, NLGN3, NLGN4X, NLGN4Y, NLN, NLRP3, NMB, NMBR, NME1, NME2, NME5
47. NMI, NMU, NMUR1, NMUR2, NODAL, NOG, NOTCH1, NOTCH2, NOTCH3, NOTCH4, NOTUM, NPB, NPBWR1, NPBWR2, NPC1, NPC1L1, NPC2, NPFF, NPFFR1, NPFFR2, NPNT, NPPA, NPPB, NPR1, NPR2, NPR3, NPS, NPSR1, NPTX1, NPTX2, NPVF, NPW, NPY, NPY1R, NPY2R, NPY4R, NPY5R, NPY6R, NRCAM, NRG1, NRG2, NRG3, NRP1, NRP2, NRTN, NRXN1, NRXN2, NRXN3, NT5E, NTF3
48. NTF4, NTM, NTN1, NTN3, NTN4, NTN5, NTNG1, NTNG2, NTRK1, NTRK2, NTRK3, NTS, NTSR1, NTSR2, NUCB1, NUDT1, NXPH1, NXPH4, OAS3, OBP2A, OBP2B, OBSCN, ODAPH, OGFR, OGN, OIT3, OLA1, OLFML2A, OLFML3, OLR1, OMD, OMG, OPCML, OPN1LW, OPN1MW, OPN1SW, OPN3, OPN4, OPN5, OPRD1, OPRK1, OPRL1, OPRM1, OPTC, OR10A4, OR10A5, OR10A7, OR10AD1, OR10G8, OR10G9
49. OR10H1, OR10H2, OR10H3, OR10H4, OR10J1, OR10J5, OR10Q1, OR10S1, OR10T2, OR10X1, OR10Z1, OR11A1, OR11H6, OR12D2, OR12D3, OR13C3, OR13C4, OR13C5, OR13C9, OR14A16, OR14C36, OR14L1, OR1A1, OR1A2, OR1D2, OR1D4, OR1E1, OR1E2, OR1F1, OR1F2P, OR1G1, OR1I1, OR1L8, OR1M1, OR1S1, OR1S2, OR2A4, OR2AG1, OR2AP1, OR2B11, OR2B2, OR2C1, OR2C3, OR2D2, OR2D3, OR2F1, OR2H1, OR2H2, OR2M5, OR2S2
50. OR2T10, OR2T12, OR2T33, OR2T34, OR2T4, OR2W1, OR2Y1, OR3A1, OR3A3, OR4A15, OR4C12, OR4D2, OR4F3, OR4K14, OR4L1, OR4N2, OR4S1, OR4S2, OR4X2, OR51A7, OR51B2, OR51B4, OR51E2, OR51F1, OR51L1, OR51S1, OR52A1, OR52B2, OR52R1, OR52W1, OR52Z1P, OR56B4, OR5A2, OR5AR1, OR5B21, OR5C1, OR5D18, OR5I1, OR5K1, OR5K3, OR5L1, OR5M3, OR5M8, OR5P2, OR5P3, OR5T2, OR5V1, OR6A2, OR6C6, OR6K6
51. OR6N1, OR6P1, OR6Q1, OR6T1, OR7A17, OR7A5, OR7C2, OR7D2, OR7D4, OR8B12, OR8B4, OR8B8, OR8H1, OR8I2, OR8K3, OR8K5, OR8U3, OR9G4, OR9I1, ORM1, ORM2, OSCAR, OSM, OSMR, OSTF1, OSTN, OTOG, OTOR, OTOS, OVCH1, OXER1, OXGR1, OXT, OXTR, P2RX1, P2RX3, P2RX4, P2RX7, P2RY1, P2RY10, P2RY11, P2RY12, P2RY13, P2RY14, P2RY2, P2RY4, P2RY6, P2RY8, P3H1, P3H2
52. P4HB, PA2G4, PAEP, PAG1, PAM, PANX1, PANX2, PAPLN, PAPPA, PAQR3, PAQR5, PAQR6, PAQR7, PAQR9, PARK7, PATE1, PCCA, PCCB, PCDH10, PCDH15, PCDH17, PCDH18, PCDH19, PCDH20, PCDHA1, PCDHA10, PCDHA12, PCDHA13, PCDHA2, PCDHA4, PCDHA6, PCDHA7, PCDHA8, PCDHA9, PCDHB10, PCDHB11, PCDHB12, PCDHB13, PCDHB16, PCDHB4, PCDHB5, PCDHB6, PCDHB7, PCDHGA1, PCDHGA3, PCDHGA9, PCDHGB1, PCDHGB2, PCDHGB3, PCDHGB4
53. PCDHGB5, PCDHGB6, PCDHGB7, PCNA, PCOLCE, PCSK1N, PCSK5, PCSK9, PCYOX1L, PDAP1, PDC, PDCD1, PDCD1LG2, PDCD6IP, PDGFA, PDGFB, PDGFC, PDGFD, PDGFRA, PDGFRB, PDIA3, PDIA4, PDIA6, PDK1, PDPN, PDXK, PDYN, PDZD11, PDZD2, PECAM1, PENK, PF4, PF4V1, PFKL, PFN1, PGAM1, PGC, PGF, PGK1, PGLYRP3, PGLYRP4, PGM1, PGRMC1, PHB1, PI15, PI3, PIEZO1, PIGR, PILRA, PILRB
54. PIP, PITRM1, PKD1, PKD2, PKD2L1, PKHD1, PKM, PKN2, PLA2G10, PLA2G12B, PLA2G15, PLA2G1B, PLA2G2A, PLA2G2D, PLA2G2E, PLA2G2F, PLA2G3, PLA2G4B, PLA2G5, PLA2G7, PLA2R1, PLAC1, PLAC8, PLAC9, PLAT, PLAU, PLAUR, PLB1, PLCB2, PLCB3, PLD2, PLEK, PLET1, PLG, PLIN2, PLIN3, PLIN5, PLOD3, PLPP1, PLPP2, PLPP3, PLPPR1, PLPPR4, PLTP, PLXDC2, PLXNA1, PLXNA2, PLXNA3, PLXNA4, PLXNB1
55. PLXNB2, PLXNB3, PLXNC1, PLXND1, PMCH, PMEL, PNLIP, PNLIPRP1, PNLIPRP2, PNOC, PNP, PODN, POMC, POMZP3, PON1, PON3, POTEF, PPBP, PPFIBP2, PPIA, PPIB, PPIC, PPIE, PPP1R17, PPT1, PPY, PRADC1, PRAP1, PRB1, PRB3, PRB4, PRCC, PRDX1, PRDX4, PRDX5, PRDX6, PRELP, PRF1, PRG2, PRG4, PRH2, PRKCD, PRL, PRLH, PRLHR, PRLR, PRND, PRNP, PROC, PROCR
56. PROK1, PROK2, PROKR1, PROKR2, PROM1, PROS1, PROZ, PRPH, PRPH2, PRR4, PRSS1, PRSS12, PRSS2, PRSS22, PRSS23, PRSS27, PRSS3, PRSS33, PRSS57, PRSS8, PRTG, PRTN3, PSAP, PSEN1, PSEN2, PSG1, PSG11, PSG3, PSG4, PSG5, PSG6, PSG8, PSG9, PSMB1, PSMD7, PSPN, PTAFR, PTCH1, PTCH2, PTCRA, PTDSS1, PTEN, PTGDR, PTGDR2, PTGDS, PTGER1, PTGER2, PTGER3, PTGER4, PTGES2
57. PTGFR, PTGIR, PTGIS, PTGS2, PTH, PTH1R, PTH2, PTH2R, PTHLH, PTK7, PTN, PTPN6, PTPRA, PTPRB, PTPRC, PTPRD, PTPRE, PTPRF, PTPRG, PTPRH, PTPRJ, PTPRK, PTPRM, PTPRN, PTPRN2, PTPRO, PTPRR, PTPRS, PTPRT, PTPRU, PTPRZ1, PTX3, PVR, PVRIG, PXDNL, PYCARD, PYGB, PYGL, PYGM, PYY, PZP, QDPR, QPCT, QRFPR, QSOX1, R3HDML, RAB27A, RAET1E, RAET1G, RAET1L
58. RALGAPA2, RAMP1, RAMP2, RAMP3, RARRES2, RASSF8, RBP1, RBP3, RBP4, RCN2, RDX, REG1A, REG1B, REG3A, REG3G, REG4, RELL1, RELL2, RELN, RELT, REN, RET, RETN, RETNLB, RGMA, RGMB, RGR, RGS7, RHO, RIMS3, RIMS4, RLN1, RLN2, RLN3, RNASE1, RNASE11, RNASE2, RNASE3, RNASE4, RNASE6, RNASE7, RNASET2, RNF13, RNLS, ROBO1, ROBO2, ROBO3, ROBO4, ROCK1, ROM1
59. ROPN1L, ROR1, ROR2, ROS1, RPL39, RPS27, RPS27A, RPSA, RRH, RS1, RSC1A1, RSPO1, RSPO3, RSPRY1, RTBDN, RTN4, RTN4R, RTN4RL2, RUNX1, RXFP1, RXFP2, RXFP3, RXFP4, RYK, S100A1, S100A10, S100A11, S100A12, S100A13, S100A14, S100A16, S100A2, S100A3, S100A4, S100A5, S100A6, S100A7, S100A8, S100A9, S100B, S100P, S100Z, S1PR1, S1PR2, S1PR3, S1PR4, S1PR5, SAA1, SAA2, SAA4
60. SAMD1, SCARB1, SCARB2, SCARF1, SCG2, SCG3, SCG5, SCGB1A1, SCGB1D1, SCN10A, SCN11A, SCN1A, SCN1B, SCN2A, SCN2B, SCN3A, SCN3B, SCN4A, SCN4B, SCN5A, SCN7A, SCN8A, SCN9A, SCNN1A, SCNN1B, SCNN1D, SCNN1G, SCT, SCTR, SCUBE1, SDC1, SDC2, SDC3, SDC4, SDCBP, SEBOX, SECTM1, SELE, SELENBP1, SELL, SELP, SELPLG, SEMA3A, SEMA3B, SEMA3C, SEMA3E, SEMA3F, SEMA3G, SEMA4A, SEMA4C
61. SEMA4D, SEMA5A, SEMA6A, SEMA6D, SEMA7A, SEMG1, SEMG2, SERPINA1, SERPINA10, SERPINA12, SERPINA13P, SERPINA3, SERPINA4, SERPINA5, SERPINA6, SERPINA7, SERPINA9, SERPINB1, SERPINB10, SERPINB12, SERPINB2, SERPINB3, SERPINB4, SERPINB5, SERPINB7, SERPINB9, SERPINC1, SERPIND1, SERPINE1, SERPINE2, SERPINF1, SERPINF2, SERPING1, SERPINI1, SETBP1, SEZ6L2, SFN, SFRP1, SFRP2, SFRP4, SFTPB, SFTPC, SFTPD, SGCB, SGCD, SGCZ, SHANK1, SHBG, SHH, SIAE
62. SIDT1, SIDT2, SIGIRR, SIGLEC10, SIGLEC16, SIGLEC8, SIGLEC9, SIGLECL1, SIGMAR1, SIL1, SIRPA, SIRPB1, SIRPD, SIRPG, SLAMF1, SLAMF6, SLAMF7, SLAMF9, SLC12A2, SLC12A3, SLC12A4, SLC12A5, SLC12A6, SLC12A7, SLC13A1, SLC13A2, SLC13A3, SLC13A5, SLC14A1, SLC14A2, SLC15A3, SLC15A4, SLC16A1, SLC16A10, SLC16A12, SLC16A2, SLC16A7, SLC18A1, SLC19A1, SLC1A1, SLC1A2, SLC1A3, SLC1A4, SLC1A5, SLC20A2, SLC22A1, SLC22A11, SLC22A2, SLC22A3, SLC22A4
63. SLC22A5, SLC26A2, SLC26A3, SLC26A5, SLC26A6, SLC26A9, SLC27A1, SLC27A3, SLC27A4, SLC28A1, SLC28A2, SLC28A3, SLC29A1, SLC29A2, SLC29A4, SLC2A1, SLC2A10, SLC2A14, SLC2A3, SLC2A4, SLC30A1, SLC33A1, SLC35A5, SLC36A1, SLC37A4, SLC39A10, SLC39A6, SLC3A1, SLC3A2, SLC41A1, SLC43A1, SLC43A2, SLC44A1, SLC47A1, SLC4A1, SLC4A3, SLC4A4, SLC4A7, SLC4A8, SLC5A1, SLC5A2, SLC5A3, SLC5A5, SLC5A6, SLC5A7, SLC6A1, SLC6A11, SLC6A12, SLC6A13, SLC6A14
64. SLC6A2, SLC6A20, SLC6A6, SLC6A9, SLC7A1, SLC7A10, SLC7A3, SLC7A5, SLC7A6, SLC7A8, SLC7A9, SLC8A2, SLC8A3, SLC9A1, SLC9A6, SLC9A7, SLCO1B1, SLCO1B3, SLCO2A1, SLIT1, SLIT2, SLITRK1, SLPI, SMARCA2, SMARCA4, SMO, SMOC1, SMOC2, SMPD1, SMPDL3A, SNCA, SNED1, SNX14, SOD1, SOD3, SORD, SORL1, SORT1, SOST, SOSTDC1, SPA17, SPAG11A, SPAG11B, SPARC, SPARCL1, SPINK1, SPINK2, SPINK4, SPINK5, SPINK7
65. SPINT1, SPINT2, SPN, SPNS2, SPOCK1, SPOCK2, SPOCK3, SPON1, SPON2, SPP1, SPP2, SPPL2A, SPTAN1, SPTBN2, SRGN, SRPX2, SSC4D, SSH2, SST, SSTR1, SSTR2, SSTR3, SSTR4, SSTR5, ST14, ST3GAL3, ST3GAL4, ST6GAL1, ST8SIA2, ST8SIA4, STAB2, STATH, STC1, STC2, STEAP4, STIM1, STIMATE, STK11IP, STRA6, STX7, SUCNR1, SULF1, SULF2, SUSD4, SV2A, SVBP, SVEP1, SYT8, TAAR2, TAAR3P
66. TAAR5, TAAR6, TAAR8, TAAR9, TAC1, TAC3, TACR2, TACSTD2, TAFA1, TAFA2, TANC1, TAS1R1, TAS1R2, TAS1R3, TAS2R16, TBXA2R, TBXAS1, TCN1, TCN2, TECTA, TECTB, TEK, TENM2, TENM3, TENM4, TES, TEX101, TF, TFF1, TFF2, TFF3, TFG, TFIP11, TFPI, TFPI2, TFR2, TFRC, TG, TGFA, TGFB1, TGFB2, TGFB3, TGFBI, TGFBR1, TGFBR2, TGFBR3, TGM1, TGM2, TGM3, TGM4
67. TGS1, TH, THBD, THBS1, THBS2, THBS3, THBS4, THOP1, THPO, THSD1, THTPA, THY1, TIE1, TIGIT, TIMD4, TIMM8B, TIMP1, TIMP2, TIMP3, TIMP4, TINAGL1, TJP1, TLE2, TLL1, TLL2, TLN1, TLR1, TLR10, TLR2, TLR3, TLR4, TLR5, TLR6, TLR7, TLR8, TLR9, TM4SF1, TM4SF4, TM4SF5, TM7SF3, TMC1, TMEFF1, TMEM106B, TMEM11, TMEM123, TMEM181, TMEM219, TMEM67, TMEM98, TMPRSS11A
68. TMPRSS11D, TMPRSS13, TMPRSS15, TMPRSS2, TMPRSS6, TMSB4X, TMX4, TNC, TNF, TNFAIP2, TNFAIP6, TNFRSF10A, TNFRSF10B, TNFRSF10C, TNFRSF10D, TNFRSF11A, TNFRSF11B, TNFRSF12A, TNFRSF13B, TNFRSF13C, TNFRSF14, TNFRSF17, TNFRSF18, TNFRSF19, TNFRSF1A, TNFRSF1B, TNFRSF21, TNFRSF25, TNFRSF4, TNFRSF6B, TNFRSF8, TNFRSF9, TNFSF10, TNFSF11, TNFSF12, TNFSF13, TNFSF13B, TNFSF14, TNFSF15, TNFSF18, TNFSF4, TNFSF8, TNFSF9, TNN, TNNC2, TNNT3, TNR, TNXB, TOMM40, TOR2A
69. TPBG, TPH1, TPI1, TPM2, TPM3, TPO, TPRA1, TPSAB1, TPSB2, TPSG1, TPT1, TRAF2, TRAF3, TRAF5, TRDV3, TREM1, TREM2, TRGC1, TRGC2, TRGV1, TRGV2, TRGV3, TRGV4, TRGV5, TRGV8, TRGV9, TRH, TRHR, TRIM69, TRIM75, TRPM8, TRPV1, TRPV2, TRPV4, TRPV6, TSHB, TSHR, TSLP, TSPAN1, TSPAN10, TSPAN11, TSPAN12, TSPAN13, TSPAN14, TSPAN15, TSPAN16, TSPAN17, TSPAN18, TSPAN19, TSPAN2
70. TSPAN31, TSPAN32, TSPAN4, TSPAN5, TSPAN6, TSPAN7, TSPAN8, TSPAN9, TSPEAR, TTBK2, TTN, TTR, TTYH1, TTYH2, TTYH3, TUB, TUBB, TUBB4B, TULP1, TULP3, TUSC3, TUT4, TWSG1, TXN, TXNDC5, TYK2, TYMP, TYR, TYRO3, TYROBP, TYRP1, UACA, UBA52, UBB, UBC, UCN, ULBP1, ULBP2, ULBP3, UMOD, UMODL1, UNC5A, UNC5B, UNC5C, UNC5D, UPK1A, UPK1B, UTP11, UTS2, UTS2B
71. UTS2R, VASH1, VASH2, VASN, VASP, VAT1, VCAM1, VCAN, VCL, VCP, VDAC2, VEGFA, VEGFB, VEGFC, VEGFD, VGF, VIM, VIP, VIPR1, VIPR2, VIT, VLDLR, VMO1, VNN1, VPREB1, VPREB3, VSIR, VSTM2A, VTCN1, VTN, VWA1, VWF, WASL, WDR1, WFDC1, WFDC2, WFDC6, WFDC8, WFDC9, WFIKKN1, WFIKKN2, WLS, WNK1, WNK3, WNT1, WNT10A, WNT11, WNT16, WNT2B, WNT3
72. WNT3A, WNT4, WNT5A, WNT5B, WNT7A, WNT7B, WNT9A, XCL1, XCR1, XDH, XRCC5, XRCC6, XYLT1, YARS1, YBX1, YWHAZ, ZACN, ZFYVE27, ZG16, ZG16B, ZNRF4, ZP2, ZP3, ZP4, ZPBP, ZPLD1